Garin3, Garin4, Garin2, Garin5a, Garin5b mouse PMID:38935810
GO-CAM causal activity model. Organism: Mus musculus.

Activities:
1. activity of Garin2 [PMID 38935810]
   occurs in: sperm head [PMID 38935810]
   is causally upstream of or within cell morphogenesis [PMID 38935810]

2. activity of Garin3 [PMID 38935810]
   occurs in: sperm head [PMID 38935810]
   is causally upstream of or within cell morphogenesis [PMID 38935810]

3. activity of Garin4 [PMID 38935810]
   occurs in: sperm head [PMID 38935810]
   is causally upstream of or within cell morphogenesis [PMID 38935810]

4. activity of Garin5a [PMID 38935810]
   occurs in: sperm head [PMID 38935810]
   is causally upstream of or within cell morphogenesis [PMID 38935810]

5. activity of Garin5b [PMID 38935810]
   occurs in: sperm head [PMID 38935810]
   is causally upstream of or within cell morphogenesis [PMID 38935810]

6. activity of Garin3 [PMID 38935810]
   is causally upstream of or within single fertilization [PMID 38935810]

7. activity of Garin5a [PMID 38935810]
   is causally upstream of or within single fertilization [PMID 38935810]

8. activity of Garin5b [PMID 38935810]
   is causally upstream of or within single fertilization [PMID 38935810]

9. activity of Garin3 [PMID 38935810]
   is causally upstream of or within acrosome assembly [PMID 38935810]

10. activity of Garin2 [PMID 38935810]
   is causally upstream of or within spermatid development [PMID 38935810]

11. activity of Garin2 [PMID 38935810]
   is causally upstream of or within penetration of zona pellucida [PMID 38935810]

12. activity of Garin2 [PMID 38935810]
   is causally upstream of or within flagellated sperm motility [PMID 38935810]

13. activity of Garin4 [PMID 38935810]
   is causally upstream of or within spermatid development [PMID 38935810]

14. activity of Garin4 [PMID 38935810]
   is causally upstream of or within penetration of zona pellucida [PMID 38935810]

15. activity of Garin5a [PMID 38935810]
   is causally upstream of or within spermatid development [PMID 38935810]

16. activity of Garin5a [PMID 38935810]
   is causally upstream of or within penetration of zona pellucida [PMID 38935810]

17. activity of Garin5a [PMID 38935810]
   is causally upstream of or within flagellated sperm motility [PMID 38935810]

18. activity of Garin3 [PMID 38935810]
   is causally upstream of or within spermatid development [PMID 38935810]

19. activity of Garin5b [PMID 38935810]
   is causally upstream of or within penetration of zona pellucida [PMID 38935810]

20. activity of Garin5b [PMID 38935810]
   is causally upstream of or within flagellated sperm motility [PMID 38935810]

21. activity of Garin5b [PMID 38935810]
   is causally upstream of or within spermatid development [PMID 38935810]

22. activity of Garin3 [PMID 38935810]
   is causally upstream of or within penetration of zona pellucida [PMID 38935810]

23. activity of Garin3 [PMID 38935810]
   is causally upstream of or within flagellated sperm motility [PMID 38935810]

24. activity of Garin3 [PMID 38935810]
   is causally upstream of or within binding of sperm to zona pellucida [PMID 38935810]

25. protein binding, enabled by Garin3 [PMID 38935810]

26. protein binding, enabled by Rab2b [PMID 38935810]

27. protein binding, enabled by Rab2a [PMID 38935810]

Gene products: Garin2, Garin3, Garin4, Garin5a, Garin5b, Rab2a, Rab2b